RPS2: pathway-derived functional interactions
Reactome functional interaction network. Organism: Homo sapiens.

- RPS2 acts on [activation, same complex, shared input] BMS1, DCAF13, DDX47, DDX49, DDX52, DHX37, EMG1, FBL, IMP3, IMP4, KRR1, MPHOSPH10, NOC4L, NOP14, NOP56, NOP58, PDCD11, PWP2, RCL1, RRP9, SNU13, TBL3, UTP11, UTP14A, UTP20, UTP25, UTP3, UTP6, WDR3, WDR36, WDR46.
- RPS2 acts on [catalysis, same complex, shared input] EEF1A1, EIF2S1, EIF2S2, EIF2S3.
- RPS2 acts on and is acted on by [activation, same complex, shared input] NOL6, RRP36, RRP7A, UTP18.
- RPS2 acts on and is acted on by [catalysis, same complex, same reaction, shared input] RPS11, RPS13, RPS15A, RPS16, RPS23, RPS24, RPS27, RPS28, RPS3A, RPS5, RPS8.
- RPS2 acts on and is acted on by [catalysis, same complex, shared input] FAU, RPL10, RPL10A, RPL11, RPL12, RPL13, RPL13A, RPL14, RPL15, RPL17, RPL18, RPL18A, RPL19, RPL21, RPL22, RPL23, RPL23A, RPL24, RPL26, RPL27, RPL27A, RPL28, RPL29, RPL3, RPL30, RPL31, RPL32, RPL34, RPL35, RPL35A, RPL36, RPL36A, RPL37, RPL37A, RPL38, RPL39, RPL4, RPL41, RPL5, RPL6, RPL7, RPL7A, RPL8, RPL9, RPLP0, RPLP1, RPLP2, RPS10, RPS12, RPS14, RPS15, RPS17, RPS18, RPS19, RPS20, RPS21, RPS25, RPS26, RPS27A, RPS29, RPS3, RPS4X, RPS4Y1, RPS6, RPS7, RPS9, RPSA, UBA52.
- RPS2 is acted on by [activation, catalysis] EXOSC10, EXOSC5, MTREX, XRN2.
- RPS2 is acted on by [activation, same complex, shared input] CSNK1D, CSNK1E, HEATR1, NOL11, UTP15, UTP4, WDR43, WDR75.
- RPS2 is acted on by [activation, shared input] EIF5.
- RPS2 is acted on by [activation] BOP1, BUD23, DNAJC3, GRSF1, NCL, NOL12, RBM28, RRP1.
- RPS2 is acted on by [catalysis, same complex, shared input] NOB1, SECISBP2.
- RPS2 is acted on by [catalysis] C1D, EXOSC1, EXOSC2, EXOSC3, EXOSC4, EXOSC6, EXOSC7, EXOSC8, EXOSC9, MPHOSPH6, PRMT3, SEC11A, SEC11C, SPCS1, SPCS2, SPCS3.
- RPS2 is functionally linked, without direction, to [same complex, shared input] CASC3, DDOST, EEFSEC, EIF1AX, EIF3A, EIF3B, EIF3C, EIF3D, EIF3E, EIF3F, EIF3G, EIF3H, EIF3I, EIF3J, EIF3K, EIF3L, EIF3M, EIF4A1, EIF4A2, EIF4A3, EIF4B, EIF4E, EIF4G1, EIF4H, EIF5B, ETF1, FCF1, GSPT1, GSPT2, IMPACT, MAGOH, MAGOHB, NCBP1, NCBP2, PABPC1, PPP2CA, PPP2R1A, PPP2R2A, RBM8A, RNPS1, RPN1, RPN2, SEC61B, SEC61G, SMG1, SMG5, SMG6, SMG7, SMG8, SMG9, SRP14, SRP19, SRP54, SRP68, SRP72, SRP9, SRPRA, SRPRB, SSR1, SSR2, SSR3, SSR4, TRAM1, UPF1, UPF2, UPF3A, UPF3B.
- RPS2 is functionally linked, without direction, to [same complex] BYSL, EIF2AK4, GCN1, LTV1, PNO1, RIOK1, RIOK2, RPP14, RPP21, RPP25, RPP30, RPP38, RPP40, TSR1.
- RPS2 is functionally linked, without direction, to [same reaction] FTSJ3, NIP7, RPS27L.
- RPS2 is functionally linked, without direction, to [shared input] DCP1A, EEF2, PNRC2, RIOK3.